Reaction catalysed:
- L-threonate + NAD(+) = 3-dehydro-D-erythronate + NADH + H(+)
Rhea reactions: L-threonate + NAD(+) = 3-dehydro-D-erythronate + NADH + H(+) (RHEA:23376)

This is EC 1.1.1.129, L-threonate 3-dehydrogenase.
Other names: L-threonic acid dehydrogenase
Class: Oxidoreductases (EC 1.-.-.-) > Acting on the CH-OH group of donors (EC 1.1.-.-) > With NAD(+) or NADP(+) as acceptor (EC 1.1.1.-)
